Organism: Homo sapiens

Regulation collected from pathway and interaction resources:
1. AR (Androgen receptor) regulates transcription of [this gene product] [HTRIdb; PMID 20610535]
2. E2F4 (Transcription factor E2F4) regulates transcription of [this gene product] [HTRIdb; PMID 17531812]
3. FOXP3 (Forkhead box protein P3) regulates transcription of [this gene product] [HTRIdb; PMID 20554955]
4. Binding partners, no direction known: CSNK2A1 [HINT, HuRI; PMID 32707033, 33961781, 35271311]; PICK1 [HuRI, IntAct; PMID 32296183]

Intercellular roles and location: intracellular

Target: GPATCH2
Identifier: Q9NW75
Protein name: G patch domain-containing protein 2